Reaction class: C1b-C1x:O2b+*-*+C1z:C2b-C1y; C1b-C2x:*-*:C1b+C2b-C1x+C2y; C2b-C1y:*-C1y:C1b+C2c-C1x+C1y; C2b-C1y:*-C1y:C1b+C2c-C1x+C1z; C2b-C1y:*-C2y:C1b+C2c-C1x+C1c; C2b-C2y:*-C1y:C1b+C2c-C2x+C1z; C2c-C1c:*-*:C1a+C1a+C2b-C1a+C1a+C1y; C2c-C1y:*-*:C1a+C1b+C2b-C1a+C1x+C1y; C2c-C1z:*-C1x:C1a+C1b+C2b-C1a+C1x+C2y; C2c-C1z:*-O1a:C1a+C1b+C2b-C1a+C1x+C1y
KEGG reaction class RC03272 (atom-type changes at the reaction centre, the different atoms and the matched atoms)

[Substrate-product pairs]
  Geranylgeranyl diphosphate / Cyclooctat-9-en-7-ol

[Reactions]
  Geranylgeranyl diphosphate + H2O <=> Cyclooctat-9-en-7-ol + Diphosphate (R10763)

[Pathways]
  Biosynthesis of various secondary metabolites - part 1 (rn00999)
  Metabolic pathways (rn01100)
  Biosynthesis of secondary metabolites (rn01110)

[Orthologs]
  cyclooctat-9-en-7-ol synthase [EC:4.2.3.146] (K18686)
